Tyrosine Tryptophan and Phenylalanine Metabolism in an organism that the file does not name
Subsystem of OptFlux repository model iCce806, a genome-scale metabolic model of an organism that the file does not name. It holds 20 reactions and 23 genes.

1. 3 deoxy D arabino heptulosonate 7 phosphate synthetase, EC 4.1.2.15
   D Erythrose 4 phosphate + H2O + Phosphoenolpyruvate => 2 Dehydro 3 deoxy D arabino heptonate 7 phosphate + Phosphate  (cytosol)
   Genes: cce_3366

2. 3 dehydroquinate synthase, EC 4.2.3.4
   2 Dehydro 3 deoxy D arabino heptonate 7 phosphate => 3 Dehydroquinate + Phosphate  (cytosol)
   Genes: (cce_3122) or (cce_4455) or (cce_4440)

3. 3 dehydroquinate dehydratase, EC 4.2.1.10
   3 Dehydroquinate <=> 3 Dehydroshikimate + H2O  (cytosol)
   Genes: cce_0263

4. shikimate_dehydrogenase, EC 1.1.1.25
   3 Dehydroshikimate + H+ + Nicotinamide adenine dinucleotide phosphate reduced <=> NADP+ + Shikimate  (cytosol)
   Genes: cce_4473

5. shikimate_kinase, EC 2.7.1.71
   ATP + Shikimate => ADP + H+ + Shikimate 5 phosphate  (cytosol)
   Genes: cce_1382

6. 3 phosphoshikimate 1 carboxyvinyltransferase, EC 2.5.1.19
   Phosphoenolpyruvate + Shikimate 5 phosphate <=> 5 O 1 Carboxyvinyl 3 phosphoshikimate + Phosphate  (cytosol)
   Genes: cce_1781

7. chorismate_synthase, EC 4.2.3.5
   5 O 1 Carboxyvinyl 3 phosphoshikimate => Chorismate + Phosphate  (cytosol)
   Genes: cce_4200

8. anthranilate_synthase, EC 4.1.3.27
   Chorismate + L Glutamine => Anthranilate + L Glutamate + H+ + Pyruvate  (cytosol)
   Genes: cce_0829 and cce_1340

9. anthranilate_phosphoribosyltransferase, EC 2.4.2.18
   Anthranilate + 5 Phospho alpha D ribose 1 diphosphate => Diphosphate + N 5 Phospho D ribosylanthranilate  (cytosol)
   Genes: cce_0829

10. phosphoribosylanthranilate_isomerase, EC 5.3.1.24
   N 5 Phospho D ribosylanthranilate <=> 1 2 Carboxyphenylamino 1 deoxy D ribulose 5 phosphate  (cytosol)
   Genes: cce_0998

11. indole 3 glycerol phosphate synthase, EC 4.1.1.48
   1 2 Carboxyphenylamino 1 deoxy D ribulose 5 phosphate + H+ => C 3 Indolyl glycerol 3 phosphate + CO2 + H2O  (cytosol)
   Genes: cce_2305

12. phenylalanine_transaminase, EC 2.6.1.58
   2 Oxoglutarate + L Phenylalanine <=> L Glutamate + Phenylpyruvate  (cytosol)
   Genes: (cce_1121) or (cce_3292) or (cce_2693)

13. tyrosine_transaminase, EC 2.6.1.5
   2 Oxoglutarate + L Tyrosine <=> 3 4 Hydroxyphenylpyruvate + L Glutamate  (cytosol)
   Genes: (cce_2693) or (cce_3292) or (cce_1121)

14. anthranilate_synthase, EC 4.1.3.27
   Chorismate + Ammonium => Anthranilate + H2O + H+ + Pyruvate  (cytosol)
   Genes: cce_0829 and cce_1340

15. chorismate_mutase, EC 5.4.99.5
   Chorismate => Prephenate  (cytosol)
   Genes: cce_3372

16. prephenate_dehydrogenase, EC 1.3.1.12
   NAD+ + Prephenate => 3 4 Hydroxyphenylpyruvate + CO2 + Nicotinamide adenine dinucleotide reduced  (cytosol)
   Genes: cce_4463

17. prephenate_dehydratase, EC 4.2.1.51
   H+ + Prephenate => CO2 + H2O + Phenylpyruvate  (cytosol)
   Genes: cce_4666

18. Phenylalanyl tRNA synthetase, EC 6.1.1.20
   ATP + L Phenylalanine + tRNAPhe HOX => AMP + L Phenylalanyl tRNAPhe + Diphosphate  (cytosol)
   Genes: cce_1318 and cce_1321

19. Tryptophanyl tRNA synthetase, EC 6.1.1.2
   ATP + tRNATrp HOX + L Tryptophan => AMP + Diphosphate + L Tryptophanyl tRNATrp  (cytosol)
   Genes: cce_3534

20. Tyrosyl tRNA synthetase, EC 6.1.1.1
   ATP + tRNATyr HOX + L Tyrosine => AMP + Diphosphate + L Tyrosyl tRNATyr  (cytosol)
   Genes: cce_1032

Genes: cce_0829, cce_1340, cce_3372, cce_4200, cce_3366, cce_0263, cce_3122, cce_4455, cce_4440, cce_2305, cce_1121, cce_3292, cce_2693, cce_1318, cce_1321, cce_4463, cce_4666, cce_0998, cce_1781, cce_4473, cce_1382, cce_3534, cce_1032